Organism: Pseudomonas aeruginosa PAO1
Location: Periplasmic
General function: bacterial-type flagellum assembly
Specific function: structural molecule activity

Protein: flagellar P-ring protein precursor FlgI (flgI, PA1084)